Hexoses
Cavia porcellus, Comparative Toxicogenomics Database, MeSH D006601

Effects on cell and tissue processes:
- [VX-agent affects metabolic process] which results in decreased abundance of Hexoses, in Plasma (PMID 32720192)
